References for The M50 Peptidase (M50-P) Family (TC 9.B.149)

Harley, K.T., G.M. Djordjevic, T.T. Tseng, and M.H. Saier. (2000). Membrane-fusion protein homologues in gram-positive bacteria. Mol. Microbiol. 36: 516-517.
Yu, Y.T. and L. Kroos. (2000). Evidence that SpoIVFB is a novel type of membrane metalloprotease governing intercompartmental communication during Bacillus subtilis sporulation. J. Bacteriol. 182: 3305-3309.